Relations of Homo sapiens SMURF2 in Comparative Toxicogenomics Database, through Pathway Commons
This database curates links between chemicals and genes. Its gene-to-gene pairs are inferred by rule, often only because both genes are linked to the same chemical, so the cited papers may not show a direct effect.

SMURF2 has its expression controlled by TGFB1 [PMID 30165855].
SMURF2 has its state changed by AQP7 [PMID 11972053, 32406909]; AQP9 [PMID 11972053, 19341753, 32406909]; AS3MT [PMID 28537708, 32406909]; CTSL [PMID 23968587, 32406909]; GSTO1 [PMID 16930657, 32406909]; PNP [PMID 12928150, 19248796, 32406909]; SLCO1B1 [PMID 16479312, 32406909].
SMURF2 is affected by 1-nitropyrene [PMID 19041380]; 17beta-estradiol [PMID 23019147, 30165855]; 2-palmitoylglycerol [PMID 37199045]; Lactic Acid [PMID 30851411]; N(alpha)-methyl-L-tryptophan [PMID 31054353]; Selenium [PMID 19244175]; Silver [PMID 26014281]; Vitamin E [PMID 19244175]; Zinc deficiency [PMID 18593933]; acetylsalicylic acid [PMID 15928584]; arsenite(3-) [PMID 32406909]; benzo[a]pyrene [PMID 22316170, 22610609]; benzo[a]pyrene diol epoxide I [PMID 19150397]; bisphenol A [PMID 29275510]; bortezomib [PMID 20977926]; caffeine [PMID 35688186]; cannabidiol [PMID 31801206]; cobalt dichloride [PMID 19320972, 19376846]; copper(II) sulfate [PMID 19549813]; crocidolite asbestos [PMID 18687144]; cyclosporin A [PMID 20106945, 25562108, 27989131]; dicrotophos [PMID 28302478]; doxorubicin [PMID 29803840]; enzyme inhibitor [PMID 30587574]; ethyl methanesulfonate [PMID 23649840].
SMURF2 is affected by hydralazine [PMID 17183730]; methyl methanesulfonate [PMID 23649840]; methylmercury chloride [PMID 28001369]; methylparaben [PMID 31745603]; mifepristone [PMID 17584828]; paracetamol [PMID 29067470]; quercetin [PMID 21632981]; raloxifene hydrochloride [PMID 19429434]; trichostatin A [PMID 24935251]; urethane [PMID 28818685]; valproic acid [PMID 17183730, 23179753, 25979313, 27188386, 28001369, 29154799]; vorinostat [PMID 27188386].
SMURF2 is in a complex with G3BP1.